Pathway: heme A biosynthesis
Organism: Rhodopseudomonas palustris (strain HaA2)

Class: Porphyrin-containing compound metabolism

Sub-pathway: heme A from heme O
Step 1 of 1: Heme A synthase, gene ctaA (RPB_2665), UniProt Q2IWP3, EC 1.17.99.9
  Fe(II)-heme o + 2 A + H2O => Fe(II)-heme a + 2 AH2 [RHEA:63388]
  Cofactors: heme b
  Location: Cell membrane; Multi-pass membrane protein
  Evidence for the pathway: by sequence model
